Pathway: chondroitin sulfate biosynthesis
Organism: Caenorhabditis elegans

Class: Glycan metabolism

Member: Beta-1,3-galactosyltransferase sqv-2, gene sqv-2, UniProt Q9N491, EC 2.4.1.134
  3-O-(beta-D-galactosyl-(1->4)-beta-D-xylosyl)-L-seryl-[protein] + UDP-alpha-D-galactose = 3-O-(beta-D-galactosyl-(1->3)-beta-D-galactosyl-(1->4)-beta-D-xylosyl)-L-seryl-[protein] + UDP + H(+) [RHEA:11780] PMID:12584198
  Cofactors: Mn(2+)
  Location: Golgi apparatus membrane; Single-pass type II membrane protein
Member: Xylosyltransferase sqv-6, gene sqv-6, UniProt Q965Q8, EC 2.4.2.26
  L-seryl-[protein] + UDP-alpha-D-xylose = 3-O-(beta-D-xylosyl)-L-seryl-[protein] + UDP + H(+) [RHEA:50192] PMID:12584198
  Cofactors: a divalent metal cation
  Location: Endoplasmic reticulum membrane; Single-pass type II membrane protein. Golgi apparatus membrane; Single-pass type II membrane protein
  Function: Catalyzes the first step in biosynthesis of glycosaminoglycan. Transfers D-xylose from UDP-D-xylose to specific serine residues of the core protein. Required for vulval morphogenesis and zygotic cytokinesis, suggesting that glycosaminoglycans play a central role in vulval morphogenesis.
